Pathway figure: Potential mechanisms underlying Nrf2-mediated metabolic rewiring in response to As3+exposurein iPSCs
Paper: Genome-wide mapping of arsenic-activated Nrf2 reveals metabolic and epigenetic reprogramming in induced pluripotent stem cells. Akimasa Seno, et al. Redox Biol. 2025 Oct;86(NA). PMC12328897, F10
Automatic matches of the figure's words to Homo sapiens gene names (unchecked): XBP1, SREBF2, BCR, SOX2, MYC, EZH2

Caption: Schematic representation of potential mechanisms underlying Nrf2-mediated metabolic rewiring in response to As3+exposurein iPSCs. As3+ induces Nrf2-dependent metabolic reprogramming that coordinates a network of interconnected pathways—including enhanced glycolysis, nucleotide biosynthesis, protein glycosylation, cholesterol metabolism, epigenetic modifications, and weakened mitochondrial citric acid cycle (TCA or Krebs cycle). Together, these alterations contribute to cancer development and promote the acquisition of CSC properties
